Curated chemical-gene interactions, Comparative Toxicogenomics Database
Organism: Homo sapiens

Interactions in context:
- [HUWE1 protein co-treated with the compound] results in increased ubiquitination of MCL1 protein (PMID 36346691)

Compound: marinopyrrole A (MeSH C528298)
